Reactions and enzymes of one metabolic pathway
-  (EC 2.3.1): Betanin + 1-O-Feruloyl-beta-D-glucose <=> Lampranthin II + D-Glucose
   note: natural substrates
   ids: KEGG R08823; MetaCyc RXN-14449
-  (EC 2.3.1): betanin + 1-O-(4-coumaroyl)-beta-D-glucose + H+ = lampranthin I + D-glucopyranose
   note: natural substrates
   ids: MetaCyc RXN-14450
Gene names in square brackets are Swiss-Prot proteins with that EC number.

Pathway: lampranthin biosynthesis (MetaCyc pathway; reactions matched in BKMS-react)